MNXR109618: R05476

Reaction: 1,1,1-trichloro-2,2-bis(4-chlorophenyl)ethane (MNXM2659) = DDD (MNXM7255) + chloride (MNXM735978)
Not balanced or not checked.

The same reaction in each source database:
- KEGG R05476: DDT <=> TDE + Cl-
- ModelSEED rxn03773 (R05476): H+ + DDT = Cl- + DDD
